Globo-H
KEGG glycan G00099
Also called: (Gal)3 (GalNAc)1 (Glc)1 (LFuc)1 (Cer)1

Properties:
* Mass: 997.9 (Cer)
* Composition: (Gal)3 (GalNAc)1 (Glc)1 (LFuc)1 (Cer)1

Pathways:
* Glycosphingolipid biosynthesis - globo and isoglobo series (map00603)
* Metabolic pathways (map01100)

Networks:
* Blood group carbohydrate antigen biosynthesis (nt06035)

Classification:
* Lipids > SP  Sphingolipids > SP05 Neutral glycosphingolipids > SP0502 Galalpha1-4Galbeta1-4Glc- (Globo series)
* Blood groups and carbohydrate antigens [br08110.html] > ABO blood group
* Glycan epitopes [br08111.html]
* Cancer-associated carbohydrates [br08441.html] > Glycosphingolipid

Comment:
* Same as: C22469

References:
* Bosse F et al. Linear synthesis of the tumor-associated carbohydrate antigens Globo-H, SSEA-3, and Gb3. J Org Chem 67:6659-70 (2002) PMID:12227795
